Pathway figure: EGFR inhibition attenuates diabetic nephropathy through decreasing ROS and endoplasmic reticulum stress
Paper: EGFR inhibition attenuates diabetic nephropathy through decreasing ROS and endoplasmic reticulum stress. Zheng Xu, et al. Oncotarget. 2017 May 16;8(20):32655-32667. PMC5464817, Figure 7

Caption: Inhibition of EGFR by AG1478 eliminated AKT phosphorylation, sequentially reduced oxidative stress and ER stress, decreased diabetes-induced renal.
